CADM3: innate immunity interactions
Curated in InnateDB. Organism: Homo sapiens.

- CREB1 interacts with CADM3 (physical association; CADM3 dna). chromatin immunoprecipitation array, lymphocyte, chronic myeloid leukemia cell line, PMID 18160048